MNXR203599: reaction in the MetaNetX namespace

Reaction: 1-(9Z-octadecenoyl)-sn-glycerol (MNXM1370566) + 3-lyso-sn-glycero-1-phospho-(3'-(9Z-octadecenoyl)-1'-sn-glycerol) (MNXM1412174) = 3-(9Z-octadecenoyl)-sn-glycero-1-phospho-(3'-(9Z-octadecenoyl)-1'-sn-glycerol) (MNXM745711) + glycerol (MNXM89612)
Mass and charge balanced.
Compounds:
- 1-(9Z-octadecenoyl)-sn-glycerol (MNXM1370566; chebi:75757), C21H40O4, charge 0, SMILES CCCCCCCC/C=C\CCCCCCCC(=O)OC[C@@H](O)CO
- 3-lyso-sn-glycero-1-phospho-(3'-(9Z-octadecenoyl)-1'-sn-glycerol) (MNXM1412174; chebi:232394), C24H46O9P, charge -1, SMILES CCCCCCCC/C=C\CCCCCCCC(=O)OC[C@H](O)COP(=O)([O-])OC[C@H](O)CO
- 3-(9Z-octadecenoyl)-sn-glycero-1-phospho-(3'-(9Z-octadecenoyl)-1'-sn-glycerol) (MNXM745711; chebi:139150), C42H78O10P, charge -1, SMILES CCCCCCCC/C=C\CCCCCCCC(=O)OC[C@H](O)COP(=O)([O-])OC[C@@H](O)COC(=O)CCCCCCC/C=C\CCCCCCCC
- glycerol (MNXM89612; chebi:17754), C3H8O3, charge 0, SMILES OCC(O)CO

The same reaction in each source database:
- Rhea 82567: 3-lyso-sn-glycero-1-phospho-(3'-(9Z-octadecenoyl)-1'-sn-glycerol) + 1-(9Z-octadecenoyl)-sn-glycerol = 3-(9Z-octadecenoyl)-sn-glycero-1-phospho-(3'-(9Z-octadecenoyl)-1'-sn-glycerol) + glycerol
